A compound

Properties
  Formula: C2H5NO(C2H4)n

Reactions
  alpha,omega-Diamine + 2-Oxoglutarate <=> this compound + L-Glutamate (R07275, EC 2.6.1.29)

The compound described above: omega-Aminoaldehyde
KEGG compound C02903

Comment
  Generic compound in reaction hierarchy

Cross-references
  PubChem: 5830
  ChEBI: 27390
